4-hydroxycoumarin + ATP + H2O = coumarin 4-O-phosphate + AMP + phosphate + H(+)
Rhea reaction RHEA:88083

Left side:
- 4-hydroxycoumarin [4-hydroxycoumarin(1−)]: CHEBI:77858; formula C9H5O3, charge -1; SMILES O=c1cc([O-])c2ccccc2o1
- ATP [ATP(4−)]: CHEBI:30616; formula C10H12N5O13P3, charge -4; SMILES Nc1ncnc2c1ncn2[C@@H]1O[C@H](COP(=O)([O-])OP(=O)([O-])OP(=O)([O-])[O-])[C@@H](O)[C@H]1O
- H2O [water]: CHEBI:15377; formula H2O, charge 0; SMILES O
Right side:
- coumarin 4-O-phosphate [coumarin 4-O-phosphate(2-)]: CHEBI:747558; formula C9H5O6P, charge -2
- AMP [adenosine 5'-monophosphate(2−)]: CHEBI:456215; formula C10H12N5O7P, charge -2; SMILES Nc1ncnc2c1ncn2[C@@H]1O[C@H](COP(=O)([O-])[O-])[C@@H](O)[C@H]1O
- phosphate [hydrogenphosphate]: CHEBI:43474; formula HO4P, charge -2; SMILES O=P([O-])([O-])O
- H(+) [hydron]: CHEBI:15378; formula H, charge 1; SMILES [H+]
Status: approved, chemically balanced.
Comment: Published in: Hsu, C., Tsai, H.Y., Chen, S.D., Chang, C.F. and Su, N.W. Molecular insights into a promiscuous dikinase catalyzing monophosphorylation of structurally diverse natural polyphenols. ACS Catalysis 15 (2025) 13179–13191. DOI:10.1021/acscatal.5c03147
